3-dehydroquinate dehydratase (gene AROD, UniProt A5UJQ8, HMDBP12851); also called 3-dehydroquinase, Type I DHQase, Type I dehydroquinase, DHQ1

Organism: Methanobrevibacter smithii ATCC 35061
EC: 4.2.1.10
Specific function: Involved in the third step of the chorismate pathway, which leads to the biosynthesis of aromatic amino acids. Catalyzes the cis-dehydration of 3-dehydroquinate (DHQ) and introduces the first double bond of the aromatic ring to yield 3-dehydroshikimate.
Domains: DHquinase_I (PF01487)

Associated metabolites:
D-Erythrose

Pathways:
Biosynthesis of amino acids (map01230); Biosynthesis of secondary metabolites (map01110); chorismate biosynthesis; Phenylalanine, tyrosine and tryptophan biosynthesis (map00400)

Gene Ontology:
Biological process: cellular amino acid biosynthetic process; aromatic amino acid family biosynthetic process; chorismate biosynthetic process
Molecular function: 3-dehydroquinate dehydratase activity

References:
PMID 17563350